Type: protein
Organism: Homo sapiens

Curated causal relations that act on it:
calcium(2+) (small molecule) up-regulates the activity of [this protein] by chemical activation.
  Evidence (PMID 22535893; Homo sapiens): Cadherins are Ca(2+)-dependent cell-cell adhesion molecules that play critical roles in animal morphogenesis.

CDH4 (Cadherin-4) represses the expression of [this protein] (indirect).
  Evidence (PMID 18701479; Mus musculus, C2C12 cell): Taken together, these data show that (a) R-cadherin decreases the expression of M-cadherin and (b) N-cadherin and M-cadherin only slightly accumulate at the cell contacts in R-cadherin–expressing myoblasts.

Regulated entity: CDH15
Identifier: P55291
Protein name: Cadherin-15